Flavonoids monitor autophagy affecting metastasis and multidrug resistance (MDR)
Autophagy: Mechanisms and Therapeutic Potential of Flavonoids in Cancer. Xuening Pang, et al. Biomolecules. 2021 Feb;11(2):135. PMC7911475, F3

Flavonoids monitor autophagy affecting metastasis and multidrug resistance (MDR). (A) Flavonoid-induced autophagy mediates metastasis of tumor cells by the inhibition of the Wnt/β-catenin and NF-κB signal pathway and upregulation of the metastasis-related protein expression, and inhibits neovascularization via promotion of the tumor suppressor gene PTEN. (B) In PaCa44 cells, mutant p53 stabilizes through its interaction with HSP90, which can be upregulated by promoting mTOR activation, activating the positive feedback loop between Nrf2 and p62, and thereby inducing chemotherapy resistance to apigenin. In tumor cells, when autophagy is compromised, the competition between p62 accumulation and nuclear factor erythroid 2 (Nrf2) combination with keap-1 leads to the nuclear translocation of Nrf2 dissociation, promoting continuous activation of the Nrf2 signal pathway and p62 accumulation, while the p62/ kelch-like ECH-associated protein 1 (Keap-1) complex is isolated in autophagosomes and degraded by autophagy. Some effective chemotherapeutic drugs have been found to produce drug resistance by inducing the autophagy of tumor cells, yet flavonoids combined with these chemotherapeutic drugs can block this pathway through the inhibition of autophagy.
